# uncharacterized protein
KEGG ortholog K06962

Functional classification
* KEGG Orthology (KO) > Not Included in Pathway or Brite > Poorly characterized > Function unknown

Genes in model organisms
* Arabidopsis thaliana (thale cress): AT2G02410
* Bacillus subtilis subsp. subtilis 168: yacP
* Oryza sativa japonica (Japanese rice): 4334747
* Synechocystis sp. PCC 6803: sll0297

Cross-references
* COG: COG3688
